# DCC
Organism: Homo sapiens
Protein name: Netrin receptor DCC

Receptors in cell-cell communication lists:
ADORA2B (Adenosine receptor A2b): listed by Cellinker (via LIANA)
DSCAM (Cell adhesion molecule DSCAM): listed by Cellinker (via LIANA); most lists have ligand and receptor the other way round
VSIG4 (V-set and immunoglobulin domain-containing protein 4): listed by Cellinker (via LIANA)